Distal myopathy
KEGG disease H00594
Category: Nervous system disease; Musculoskeletal disease

Distal myopathies (MPD) are a group of heterogeneous inherited primary muscle disorders classified into one broad category due to the presentation of weakness involving the distal skeletal muscles. Clinical presentation is characterized by progressive muscular weakness and atrophy beginning in the hands, forearm, lower legs or feet. Currently almost 20 different entities of distal muscular dystrophies have been genetically determined. Half of the genes have been associated with distal phenotypes only, whereas the other genes can manifest also with other than distal phenotypes. Most of the genes code for structural and functional components of the sarcomere. The genes responsible for the pathologically defined category of myofibrillar myopathy are frequently display a distal phenotype.

[Genes]
* (MPD1) MYH7 (myosin heavy chain 7)
* (MPD3) HNRNPA1 (heterogeneous nuclear ribonucleoprotein A1)
* (MPD4) FLNC (filamin C)
* (MPD5) ADSS1 (adenylosuccinate synthase 1)
* (MPD6) ACTN2 (actinin alpha 2)
* (MPD7) SMPX (small muscle protein X-linked)
* (MPDT) CAV3 (caveolin 3)
* (MMD1,DMAT) DYSF (dysferlin)
* (MMD3) ANO5 (anoctamin 5)
* (NM) GNE (glucosamine (UDP-N-acetyl)-2-epimerase/N-acetylmannosamine kinase)
* (DMRV) SQSTM1 (sequestosome 1)
* (WDM) TIA1 (TIA1 cytotoxic granule associated RNA binding protein)
* (TMD) TTN (titin)

[Pathways]
* Cytoskeleton in muscle cells (hsa04820)
* Autophagy - animal (hsa04140)
* Mitophagy - animal (hsa04137)
* Cardiac muscle contraction (hsa04260)
* IGSF CAM signaling (hsa04517)

[Networks]
* Autophagy (nt06532)
* Mitophagy (nt06536)
* Cytoskeleton in muscle cells (nt06539)
* IgSF CAM signaling (nt06546)
* Spliceosome (nt06547)

[Subgroups]
* Laing distal myopathy (MPD1)
* Williams distal myopathy (MPD4)
* Distal myopathy, Tateyama type
* Miyoshi muscular dystrophy (MMD)
* Nonaka myopathy (NM)
* Myopathy, distal, with rimmed vacuoles (DMRV)
* Welander distal myopathy (WDM)
* Tibial muscular dystrophy (TMD)
* Distal myopathy with anterior tibial onset (DMAT)

[Classification]
* Human diseases in ICD-11 classification > 08 Diseases of the nervous system > Diseases of neuromuscular junction or muscle > Primary disorders of muscles > 8C75  Distal myopathies
* Pathway-based classification of diseases > Replication, repair and transcription > nt06547  Spliceosome
* Pathway-based classification of diseases > Cellular processes > nt06546  IgSF CAM signaling
* Pathway-based classification of diseases > Cellular processes > nt06532  Autophagy
* Pathway-based classification of diseases > Cellular processes > nt06536  Mitophagy
* Pathway-based classification of diseases > Cellular processes > nt06539  Cytoskeleton in muscle cells

[Comment]
* For myofibrillar myopathies, see H00595.

[Cross-references]
* ICD-11: 8C75
* MeSH: D049310
* OMIM: 610099 614065 617030 618655 301075

[References]
* Udd B. Genetics and pathogenesis of distal muscular dystrophies. Adv Exp Med Biol 652:23-38 (2009) doi:10.1007/978-90-481-2813-6_3
* Udd B. Molecular biology of distal muscular dystrophies--sarcomeric proteins on top. Biochim Biophys Acta 1772:145-58 (2007) doi:10.1016/j.bbadis.2006.08.005
* Malicdan MC and Nonaka I. Distal myopathies a review: highlights on distal myopathies with rimmed vacuoles. Neurol India 56:314-24 (2008) doi:10.4103/0028-3886.43450
* Liu J et al. Dysferlin, a novel skeletal muscle gene, is mutated in Miyoshi myopathy and limb girdle muscular dystrophy. Nat Genet 20:31-6 (1998) PMID:9731526 [MMD1 DMAT]
* Jaiswal JK et al. Patients with a non-dysferlin Miyoshi myopathy have a novel membrane repair defect. Traffic 8:77-88 (2007) PMID:17132147 [MMD3]
* Eisenberg I et al. The UDP-N-acetylglucosamine 2-epimerase/N-acetylmannosamine kinase gene is mutated in recessive hereditary inclusion body myopathy. Nat Genet 29:83-7 (2001) PMID:11528398 [NM]
* Bucelli RC et al. SQSTM1 splice site mutation in distal myopathy with rimmed vacuoles. Neurology 85:665-74 (2015) PMID:26208961 [DMRV]
* Hackman P et al. Welander distal myopathy is caused by a mutation in the RNA-binding protein TIA1. Ann Neurol 73:500-9 (2013) PMID:23401021 [WDM]
* Hackman P et al. Tibial muscular dystrophy is a titinopathy caused by mutations in TTN, the gene encoding the giant skeletal-muscle protein titin. Am J Hum Genet 71:492-500 (2002) PMID:12145747 [TMD]
* Meredith C et al. Mutations in the slow skeletal muscle fiber myosin heavy chain gene (MYH7) cause laing early-onset distal myopathy (MPD1). Am J Hum Genet 75:703-8 (2004) PMID:15322983 [MPD1]
* Hackman P et al. Dominant Distal Myopathy 3 (MPD3) Caused by a Deletion in the HNRNPA1 Gene. Neurol Genet 7:e632 (2021) PMID:34722876 [MPD3]
* Duff RM et al. Mutations in the N-terminal actin-binding domain of filamin C cause a distal myopathy. Am J Hum Genet 88:729-740 (2011) PMID:21620354 [MPD4]
* Park HJ et al. ADSSL1 mutation relevant to autosomal recessive adolescent onset distal myopathy. Ann Neurol 79:231-43 (2016) PMID:26506222 [MPD5]
* Savarese M et al. Actininopathy: A new muscular dystrophy caused by ACTN2 dominant mutations. Ann Neurol 85:899-906 (2019) PMID:30900782 [MPD6]
* Johari M et al. Missense mutations in small muscle protein X-linked (SMPX) cause distal myopathy with protein inclusions. Acta Neuropathol 142:375-393 (2021) PMID:33974137 [MPD7]
* Fulizio L et al. Molecular and muscle pathology in a series of caveolinopathy patients. Hum Mutat 25:82-9 (2005) PMID:15580566 [MPDT]
